Abl Kinase Regulation by BRAF/ERK and Cooperation with Akt in Melanoma
Abl Kinase Regulation by BRAF/ERK and Cooperation with Akt in Melanoma. Aditi Jain, et al. Oncogene. 2017 Aug 10;36(32):4585-4596. PMC5552414, Figure 7

BRAFV600E contributes to Abl and Arg activation by recruiting Abl/Arg to the signaling complex where ERK (and also potentially BRAF) phosphorylate Abl/Arg. This prevents nuclear targeting of Abl and promotes phosphorylation of Abl and Arg by SFKs. Once activated, Abl/Arg are required for BRAFV600E induction of the EMT transcription factor switch, invasion, and proliferation, and potentiate BRAFV600Esignaling, potentially by increasing BRAF expression. Finally, Abl/Arg cooperate with a parallel, compensatory signaling pathway (PTEN loss/Akt activation) to promote melanoma growth and survival.

Possible Homo sapiens genes, matched automatically to the figure's text: STAT3, PTEN, TWIST1, ZEB1, MITF
